# GluK1-GluK5 glutamate ionotropic kainate-type receptor complex
Organism: Rattus norvegicus
Complex Portal accession: CPX-8612
Also called: GRIK1/5 receptor complex; GluK1/K5 receptor complex; KAR receptor complex; Glutamate receptor complex
Assembly: Heterotetramer

An ionotropic glutamate receptor which localizes either post-synaptically to drive synaptic depolarization or pre-synaptically to regulate neurotransmitter release. Belonging to the kainate-type glutamate receptors (KARs) sub-family, GluKs are ligand-gated cation channels activated by the neurotransmitter l-glutamate. GluKs play complex roles in neural development and CNS function. GluKs 1-3 can assemble in any combination of homo- or heterotetrameic structures to form functions ion channels but GluKs 4-5 are obligate heterotetramers which require GluKs 1-3 to reach the neuronal surface.

Properties: Binding to L-glutamate results in a conformational change which leads to the opening of the cation channel. This causes the conversion of a chemical signal into an electrical impulse and an influx of calcium and sodium ions, leading to membrane depolarization. The receptor then desensitizes rapidly and enters a transient inactive state, characterized by the presence of the bound agonist. GluK1/GluK5 tetramers may form in stoichiometric combinations of 2:2 or 3:1.

Gene Ontology: kainate selective glutamate receptor complex (GO:0032983); kainate selective glutamate receptor activity (GO:0015277); glutamate binding (GO:0016595); glutamate receptor signaling pathway (GO:0007215); glutamatergic synapse (GO:0098978)

Components:
- Grik1 (Glutamate receptor ionotropic, kainate 1, UniProt P22756), 3 copies
- Grik5 (Glutamate receptor ionotropic, kainate 5, UniProt Q63273), 2 copies

Evidence: physical interaction evidence used in manual assertion (ECO:0000353); intact:EBI-48421405
References: PMID 34706237